A lipid-related gene of Mus musculus (LIPID MAPS Proteome Database).

EC Number: 2.7.1.32
Catalytic Activity: ATP + choline = ADP + phosphocholine.
Catalytic Activity: ATP + ethanolamine = ADP + O- phosphoethanolamine.
Disruption Phenotype: Death at an early embryonic stage. Embryos die after 3 to 5 days of development. {ECO:0000269 PubMed:18029352}.
Function: Has a key role in phospholipid biosynthesis and may contribute to tumor cell growth. Catalyzes the first step in phosphatidylcholine biosynthesis. Contributes to phosphatidylethanolamine biosynthesis. Phosphorylates choline and ethanolamine. Has higher activity with choline (By similarity). {ECO:0000250}.
Pathway: Phospholipid metabolism; phosphatidylcholine biosynthesis; phosphocholine from choline: step 1/1.
Pathway: Phospholipid metabolism; phosphatidylethanolamine biosynthesis; phosphatidylethanolamine from ethanolamine: step 1/3.
Similarity: Belongs to the choline/ethanolamine kinase family. {ECO:0000305}.
Subcellular Location: Cytoplasm.
Subunit: Homodimer, and heterodimer with CHKB. {ECO:0000269 PubMed:16490392}.
Tissue Specificity: Expressed ubiquitously with the highest level in testis.
GO function: ATP binding (IEA); choline binding (IEA); choline kinase activity (ISS); cholinesterase activity (IDA); drug binding (ISS); ethanolamine kinase activity (ISS); protein homodimerization activity (IPI)
GO process: CDP-choline pathway (IDA); choline metabolic process (IEA); phosphatidylcholine biosynthetic process (ISS); phosphatidylethanolamine biosynthetic process (ISS)
GO component: cytoplasm (IEA)
Domains: Protein kinase-like domain

The entry described above is Chka, choline kinase alpha (Mus musculus).